SMSr (Ceramide phosphoethanolamine synthase, Q9VS60), Drosophila melanogaster

Lipid metabolism enzyme curated in SwissLipids (SLP:000001115). Curated reactions: 2.

1. 1,2-diacyl-sn-glycero-3-phosphoethanolamine + N-(hexadecanoyl)-sphinganine => 1,2-diacyl-sn-glycerol + N-hexadecanoyl-sphinganine-1-phosphoethanolamine (RHEA:42129)
2. 1,2-diacyl-sn-glycero-3-phosphoethanolamine + N-(hexadecanoyl)-4-hydroxysphinganine => 1,2-diacyl-sn-glycerol + N-hexadecanoyl-4-hydroxysphinganine-1-phosphoethanolamine (RHEA:42145)